PLEKHG4: pathway-derived functional interactions
Reactome functional interaction network. Organism: Homo sapiens.

PLEKHG4 acts on [catalysis] CDC42.